(2Z,4E)-2-hydroxy-6-oxo-(4-bromophenoxy)-hexa-2,4-dienoate (cpd31680) in ModelSEED biochemistry

formula C12H8BrO5, charge -1, mass 312.096; SMILES O=C(/C=C/C=C(\O)C(=O)[O-])Oc1ccc(Br)cc1; InChIKey BJPLOSJNYFOVTL-PGSNLPAFSA-M

MetaCyc CPD-18750

Formed in:
- O2 + 4-bromo-2,3-dihydroxydiphenyl ether => H+ + (2Z,4E)-2-hydroxy-6-oxo-(4-bromophenoxy)-hexa-2,4-dienoate (rxn42954)
- 4-Bromophenol + 2-pyrone-6-carboxylate => (2Z,4E)-2-hydroxy-6-oxo-(4-bromophenoxy)-hexa-2,4-dienoate (rxn48015)